Protein: Ikbkb (inhibitor of nuclear factor kappa B kinase subunit beta)
Species: Rattus norvegicus
Database: PhosphoSitePlus regulatory sites
Protein type: EC 2.7.11.10; KINASE; Kinase, protein; Protein kinase, Other; Protein kinase, Ser/Thr (non-receptor)
UniProt: Q9QY78

Modified sites with a known effect (1):
- S181 phosphorylation: DQGSLCTsFVGTLQY | domain Pkinase | function: enzymatic activity, induced | process: cell growth, altered | PMID 15935065
